1-O-(1Z-13-methyltetradecenyl)-2-(13-methyltetradecanoyl)-sn-glycero-3-phosphoethanolamine (cpd38639) in ModelSEED biochemistry

formula C35H70NO7P, charge 0; SMILES CC(C)CCCCCCCCCC/C=C\OC[C@H](COP(=O)([O-])OCC[NH3+])OC(=O)CCCCCCCCCCCC(C)C; InChIKey WFCKUURGYDSXHH-ILIIBKBHSA-N

Synonyms: 1-O-(13-methyl-1-Z-tetradecenyl)-2-O-(13-methyltetradecanoyl)glycero-3-phosphatidylethanolamine; 1-O-(1Z-isopentadecenyl)-2-isopentadecanoyl-sn-glycero-3-phosphoethanolamine zwitterion; PE-(P-i15:0/i15:0) zwitterion; Phosphoethanolamine-(P-i15:0/i15:0) zwitterion; VEPE; i15:0 plasmalogen zwitterion

MetaCyc CPD-25308; ChEBI 145180

Formed in:
- O2 + 2 H+ + 1-O-(13-methyltetradecyl)-2-(13-methyltetradecanoyl)-sn-glycero-3-phosphoethanolamine + 2 Fe(II)-[cytochrome b5] <=> 2 H2O + 1-O-(1Z-13-methyltetradecenyl)-2-(13-methyltetradecanoyl)-sn-glycero-3-phosphoethanolamine + 2 Fe(III)-[cytochrome b5] (rxn55166)
- O2 + 2 H+ + 2 FERROCYTOCHROME-B5 + 1-O-(13-methyltetradecyl)-2-(13-methyltetradecanoyl)-sn-glycero-3-phosphoethanolamine <=> 2 H2O + 2 FERRICYTOCHROME-B5 + 1-O-(1Z-13-methyltetradecenyl)-2-(13-methyltetradecanoyl)-sn-glycero-3-phosphoethanolamine (rxn58098)